Pathway figure: Macrophage Functions in Tissue Patterning and Disease: New Insights from the Fly.
Paper: Macrophage Functions in Tissue Patterning and Disease: New Insights from the Fly. Will Wood, et al. Dev Cell. 2017 Feb 6;40(3):221-233. PMC5300050, F3
Automatic matches of the figure's words to Homo sapiens gene names (unchecked): SYK, CD36, RPS6

Caption: Apoptotic Recognition and Clearance Signaling in the FlySeveral transmembrane proteins have been identified that allow detection of apoptotic corpses in the fly (A) including Croquemort (homolog of vertebrate CD36 scavenger receptor), the CED-1 homolog Draper, Six-microns under (Simu), and βv/αPS3 integrin heterodimers. Draper and Simu have been shown to bind phosphatidylserine (PS) on the surface of apoptotic cells, but how activation of any of these receptors upon binding to their ligands leads to the activation of Rac and the subsequent actin rearrangements required for engulfment remains largely unknown. In the case of Draper, activation of Rac could be through the Syk kinase homolog shark and in other cases will likely involve ELMO/Ced12 and Myoblast city. Two signaling cascades have been identified in the fly macrophage downstream of apoptotic engagement. The first (B) involves a calcium signaling pathway driven by intracellular store operated calcium entry (SOCE) downstream of Draper. A junctophilin (undertaker), an ER calcium sensor (Dstim), a calcium release activated channel (DOrai), and a TRP channel (Pkd2) are all required for this calcium signaling event. Again, how this calcium signaling leads to the activation of Rac remains unknown. The second (C) involves an F-box protein that acts as an E3 ubiquitin ligase called Pallbearer. This interacts with phosphorylated ribosomal protein S6 (RpS6) to promote its ubiquitylation and proteasomal degradation, which leads to Rac activation and subsequent actin remodeling required for engulfment.
